CMP-3-deoxy-D-manno-octulosonate biosynthesis in Leptospira borgpetersenii serovar Hardjo-bovis (strain L550)

Class: Nucleotide-sugar biosynthesis

Sub-pathway: CMP-3-deoxy-D-manno-octulosonate from 3-deoxy-D-manno-octulosonate and CTP
Step 1 of 1: 3-deoxy-manno-octulosonate cytidylyltransferase, gene kdsB (LBL_2738), UniProt Q04XW6, EC 2.7.7.38
  3-deoxy-alpha-D-manno-oct-2-ulosonate + CTP = CMP-3-deoxy-beta-D-manno-octulosonate + diphosphate [RHEA:23448]
  Location: Cytoplasm
  Function: Activates KDO (a required 8-carbon sugar) for incorporation into bacterial lipopolysaccharide in Gram-negative bacteria.
  Evidence for the pathway: by sequence model
